Organism: Gibberella zeae (strain ATCC MYA-4620 / CBS 123657 / FGSC 9075 / NRRL 31084 / PH-1) (Wheat head blight fungus) (Fusarium graminearum)

Member: Trichodiene synthase, gene TRI5, UniProt Q00909, EC 4.2.3.6
  (2E,6E)-farnesyl diphosphate = trichodiene + diphosphate [RHEA:12052]
  Function: TS is a member of the terpene cyclase group of enzymes. It catalyzes the isomerization and cyclization of farnesyl pyro-phosphate to form trichodiene, the first cyclic intermediate in the biosynthetic pathway for trichothecenes. It serves to branch trichothecene biosynthesis from the isoprenoid pathway.

Pathway: trichothecene biosynthesis (sesquiterpene biosynthesis) in Gibberella zeae (strain ATCC MYA-4620 / CBS 123657 / FGSC 9075 / NRRL 31084 / PH-1) (Wheat head blight fungus) (Fusarium graminearum).
